A mathematical model

Compartments: bioreactor (size 1)

Species
- Phosphate: symbol pi_e; initial 0
- Formate: symbol for_e; initial 0
- H+: symbol h_e; initial 0
- O2: symbol o2_e; initial 0.21
- D-Lactate: symbol lac__D_e; initial 0
- Pyruvate: symbol pyr_e; initial 0
- Ethanol: symbol etoh_e; initial 0
- L-Glutamine: symbol gln__L_e; initial 0
- 2-Oxoglutarate: symbol akg_e; initial 0
- CO2: symbol co2_e; initial 0.04
- Acetaldehyde: symbol acald_e; initial 0
- L-Glutamate: symbol glu__L_e; initial 0
- L-Malate: symbol mal__L_e; initial 0
- Fumarate: symbol fum_e; initial 0
- D-Fructose: symbol fru_e; initial 0
- Succinate: symbol succ_e; initial 1
- H2O: symbol h2o_e; initial 0
- Ammonium: symbol nh4_e; initial 0
- Acetate: symbol ac_e; initial 0
- D-Glucose: symbol glc__D_e; initial 20
- dummy_S: initial 0

Reactions
1. dummy_EX_pi_e: (nothing) => dummy_S
2. dummy_EX_for_e: (nothing) => dummy_S
3. dummy_EX_h_e: (nothing) => dummy_S
4. dummy_EX_o2_e: (nothing) => dummy_S
5. dummy_EX_lac__D_e: (nothing) => dummy_S
6. dummy_EX_pyr_e: (nothing) => dummy_S
7. dummy_EX_etoh_e: (nothing) => dummy_S
8. dummy_EX_gln__L_e: (nothing) => dummy_S
9. dummy_EX_akg_e: (nothing) => dummy_S
10. dummy_EX_co2_e: (nothing) => dummy_S
11. dummy_EX_acald_e: (nothing) => dummy_S
12. dummy_EX_glu__L_e: (nothing) => dummy_S
13. dummy_EX_mal__L_e: (nothing) => dummy_S
14. dummy_EX_fum_e: (nothing) => dummy_S
15. dummy_EX_fru_e: (nothing) => dummy_S
16. dummy_EX_succ_e: (nothing) => dummy_S
17. dummy_EX_h2o_e: (nothing) => dummy_S
18. dummy_EX_nh4_e: (nothing) => dummy_S
19. dummy_EX_ac_e: (nothing) => dummy_S
20. dummy_EX_glc__D_e: (nothing) => dummy_S

Rules and equations
- EX_pi_e = dummy_EX_pi_e
- EX_for_e = dummy_EX_for_e
- EX_h_e = dummy_EX_h_e
- EX_o2_e = dummy_EX_o2_e
- EX_lac__D_e = dummy_EX_lac__D_e
- EX_pyr_e = dummy_EX_pyr_e
- EX_etoh_e = dummy_EX_etoh_e
- EX_gln__L_e = dummy_EX_gln__L_e
- EX_akg_e = dummy_EX_akg_e
- EX_co2_e = dummy_EX_co2_e
- EX_acald_e = dummy_EX_acald_e
- EX_glu__L_e = dummy_EX_glu__L_e
- EX_mal__L_e = dummy_EX_mal__L_e
- EX_fum_e = dummy_EX_fum_e
- EX_fru_e = dummy_EX_fru_e
- EX_succ_e = dummy_EX_succ_e
- EX_h2o_e = dummy_EX_h2o_e
- EX_nh4_e = dummy_EX_nh4_e
- EX_ac_e = dummy_EX_ac_e
- EX_glc__D_e = dummy_EX_glc__D_e

Parameters
dt = 0.1 3600*second; lb_EX_pi_e = -1000 10^-3 mole 3600*second^-1; ub_EX_pi_e = 1000 10^-3 mole 3600*second^-1; lb_EX_for_e = 0 10^-3 mole 3600*second^-1; ub_EX_for_e = 1000 10^-3 mole 3600*second^-1; lb_EX_h_e = -1000 10^-3 mole 3600*second^-1; ub_EX_h_e = 1000 10^-3 mole 3600*second^-1; lb_EX_o2_e = -1000 10^-3 mole 3600*second^-1; ub_EX_o2_e = 1000 10^-3 mole 3600*second^-1; lb_EX_lac__D_e = 0 10^-3 mole 3600*second^-1; ub_EX_lac__D_e = 1000 10^-3 mole 3600*second^-1; lb_EX_pyr_e = 0 10^-3 mole 3600*second^-1
ub_EX_pyr_e = 1000 10^-3 mole 3600*second^-1; lb_EX_etoh_e = 0 10^-3 mole 3600*second^-1; ub_EX_etoh_e = 1000 10^-3 mole 3600*second^-1; lb_EX_gln__L_e = 0 10^-3 mole 3600*second^-1; ub_EX_gln__L_e = 1000 10^-3 mole 3600*second^-1; lb_EX_akg_e = 0 10^-3 mole 3600*second^-1; ub_EX_akg_e = 1000 10^-3 mole 3600*second^-1; lb_EX_co2_e = -1000 10^-3 mole 3600*second^-1; ub_EX_co2_e = 1000 10^-3 mole 3600*second^-1; lb_EX_acald_e = 0 10^-3 mole 3600*second^-1; ub_EX_acald_e = 1000 10^-3 mole 3600*second^-1; lb_EX_glu__L_e = 0 10^-3 mole 3600*second^-1
ub_EX_glu__L_e = 1000 10^-3 mole 3600*second^-1; lb_EX_mal__L_e = 0 10^-3 mole 3600*second^-1; ub_EX_mal__L_e = 1000 10^-3 mole 3600*second^-1; lb_EX_fum_e = 0 10^-3 mole 3600*second^-1; ub_EX_fum_e = 1000 10^-3 mole 3600*second^-1; lb_EX_fru_e = 0 10^-3 mole 3600*second^-1; ub_EX_fru_e = 1000 10^-3 mole 3600*second^-1; lb_EX_succ_e = 0 10^-3 mole 3600*second^-1; ub_EX_succ_e = 1000 10^-3 mole 3600*second^-1; lb_EX_h2o_e = -1000 10^-3 mole 3600*second^-1; ub_EX_h2o_e = 1000 10^-3 mole 3600*second^-1; lb_EX_nh4_e = -1000 10^-3 mole 3600*second^-1
ub_EX_nh4_e = 1000 10^-3 mole 3600*second^-1; lb_EX_ac_e = 0 10^-3 mole 3600*second^-1; ub_EX_ac_e = 1000 10^-3 mole 3600*second^-1; lb_EX_glc__D_e = -10 10^-3 mole 3600*second^-1; ub_EX_glc__D_e = 1000 10^-3 mole 3600*second^-1

This is ecoli (TOP) (SBML model, repository matthiaskoenig/sbmlutils).



E.coli core DFBA model
Model version: 5
TOP model
Main comp DFBA model by combining fba, update and bounds model with additional kinetics in the top model.
Description
This is a metabolism model of Escherichia coli str. K-12 substr. MG1655 in SBML format.
The content of this model has been carefully created in a manual research effort. This file has been exported from the software COBRApy and further processed with the JSBML-based ModelPolisher application.
Copyright © 2016 The Regents of the University of California.
Redistribution and use of any part of this model from BiGG Models knowledge-base, with or without modification, are permitted provided that the following conditions are met:
Redistributions of this SBML file must retain the above copyright notice, this list of conditions and the following disclaimer.
Redistributions in a different form must reproduce the above copyright notice, this list of conditions and the following disclaimer in the documentation and/or other materials provided with the distribution.
For specific licensing terms about this particular model and regulations of commercial use, see this model in BiGG Models knowledge-base.
References When using content from BiGG Models knowledge-base in your research works, please cite
King ZA, Lu JS, Dräger A, Miller PC, Federowicz S, Lerman JA, Ebrahim A, Palsson BO, and Lewis NE. (2015). BiGG Models: A platform for integrating, standardizing, and sharing genome-scale models. Nucl Acids Res. doi:10.1093/nar/gkv1049